MNXR131726: 3(or 17)alpha-hydroxysteroid dehydrogenase

Reaction: testosterone (MNXM1363892) + H(+) (MNXM1) + NADPH (MNXM738702) = Androst-4-ene-3alpha,17beta-diol (MNXM163746) + NADP(+) (MNXM5)
Mass and charge balanced.
Compounds:
- testosterone (MNXM1363892; chebi:17347), C19H28O2, charge 0, SMILES C[C@]12CC[C@H]3[C@@H](CCC4=CC(=O)CC[C@@]43C)[C@@H]1CC[C@@H]2O
- H(+) (MNXM1; mnx:PROTON), H, charge 1, SMILES [H+]
- NADPH (MNXM738702; chebi:57783), C21H26N7O17P3, charge -4, SMILES NC(=O)C1=CN([C@@H]2O[C@H](COP(=O)([O-])OP(=O)([O-])OC[C@H]3O[C@@H](N4C=NC5=C4N=CN=C5N)[C@H](OP(=O)([O-])[O-])[C@@H]3O)[C@@H](O)[C@H]2O)C=CC1
- Androst-4-ene-3alpha,17beta-diol (MNXM163746; sabiorkM:27263), C19H30O2, charge 0, SMILES C[C@]12CC[C@H]3[C@@H](CCC4=C[C@H](O)CC[C@@]43C)[C@@H]1CC[C@@H]2O
- NADP(+) (MNXM5; chebi:58349), C21H25N7O17P3, charge -3, SMILES NC(=O)C1=CC=C[N+]([C@@H]2O[C@H](COP(=O)([O-])OP(=O)([O-])OC[C@H]3O[C@@H](N4C=NC5=C4N=CN=C5N)[C@H](OP(=O)([O-])[O-])[C@@H]3O)[C@@H](O)[C@H]2O)=C1
EC numbers: 1.1.1.209 (3(or 17)alpha-hydroxysteroid dehydrogenase)

The same reaction in each source database:
- SABIO-RK 13073: H+ + NADPH + Testosterone = NADP+ + Androst-4-ene-3alpha,17beta-diol
